Phenylephrine
Ovis aries, Comparative Toxicogenomics Database, MeSH D010656

Phenylephrine results in decreased expression of mRNA:
- VEGFA (PMID 11705791)

Interactions in context:
- VEGFA protein affects the susceptibility to Phenylephrine (PMID 18563186)

Effects on cell and tissue processes:
- Phenylephrine inhibits the reaction [[Lidocaine co-treated with Ritodrine] results in decreased regulation of blood pressure], in Cardiovascular System (PMID 8017645)
- Phenylephrine results in increased vasoconstriction, in Uterus, Blood Vessels (PMID 8017645)
